A KEGG ortholog group

## Functional classification
  KEGG Orthology (KO) > Not Included in Pathway or Brite > Unclassified: signaling and cellular processes > Cell growth

This ortholog is spore maturation protein CgeB.
KEGG ortholog K06320
Symbol: cgeB

## Genes in model organisms
  Bacillus subtilis subsp. subtilis 168: cgeB
